Abcd4 (MGI:MGI:1349217)
Organism: Mus musculus
Type: Gene Ontology causal activity model

Annotated activities:
- Abcd4 acts causally upstream of or within cellular response to leukemia inhibitory factor [PMID 20439489]